Pathway figure: In darkness (A), CRY1 remains in its inactive form and is unable to suppress BR signaling because it does not interact with dephosphorylated BES1
Paper: Genome-Wide Identification, Characterization, and Expression Analysis of BES1 Family Genes in ‘Tieguanyin’ Tea Under Abiotic Stress. Yanzi Zhang, et al. Plants (Basel). 2025 Feb;14(3). PMC11820857, F10
Automatic matches of the figure's words to Homo sapiens gene names (unchecked): COP1, CRY1, NHS, NTT

Caption: In darkness (A), CRY1 remains in its inactive form and is unable to suppress BR signaling because it does not interact with dephosphorylated BES1. SINATs undergo self-degradation, leading to a rise in the levels of dephosphorylated BES1, while phosphorylated BES1 (pBES1) is degraded via the COP1 pathway. As a result, the ratio of dephosphorylated BES1 to pBES1 increases. The active dephosphorylated BES1 then regulates gene expression to promote hypocotyl elongation. During this phase, UVR8 predominantly resides in the cytoplasm, whereas BIM1 and functional BES1 are localized in the nucleus, where they facilitate the transcription of BR-induced genes to enhance hypocotyl growth. The meaning of ‘X’ is not to express it in this situation. In light conditions (B), CRY1 becomes activated and binds to dephosphorylated BES1, inhibiting its ability to bind DNA. The accumulation of SINATs promotes the degradation of BES1, resulting in a decrease in dephosphorylated BES1/BZR1 levels and reducing the ratio of dephosphorylated BES1/BZR1 to phosphorylated BES1/BZR1 (pBES1/pBZR1). This reduction in the ratio leads to the suppression of hypocotyl elongation. Under UV-B light, UVR8 accumulates in the nucleus, where it interacts with nuclear BIM1 and dephosphorylated BES1, blocking their DNA-binding activity and thereby repressing the transcription of BR-responsive genes and hypocotyl elongation. The varying font sizes for BES1 indicate different levels of dephosphorylated and phosphorylated BES1
